MNXR132580: trypanothione synthase

Reaction: Enzyme-ATP-Glutathione-Spermidine complex = Enzyme-ATP-Spermidine complex + glutathione
Not balanced or not checked.
EC numbers: 6.3.1.9 (trypanothione synthase)

The same reaction in each source database:
- SABIO-RK 14052: Reduced glutathione + Enzyme-ATP-Spermidine complex = Enzyme-ATP-Glutathione-Spermidine complex
